MNXR178461: RXN0-5450.c

Reaction: phenylacetyl-CoA (MNXM1104563) + G6720-MONOMER (MNXM521728) = CPLX0-7729 (MNXM507150)
Not balanced or not checked.

The same reaction in each source database:
- ModelSEED rxn28720 (RXN0-5450.c): Phenylacetyl-CoA + G6720-MONOMER = CPLX0-7729
